Organism: Escherichia coli K-12 MG1655
EC: 2.8.4.4
General function: RNA modification
Specific function: Catalyzes the methylthiolation of the residue Asp-89 of ribosomal protein S12.

## Metabolites
5'-Deoxyadenosine; L-Methionine; S-Adenosylhomocysteine; S-Adenosylmethionine

## Gene Ontology
Function: 4 iron, 4 sulfur cluster binding; aspartic acid methylthiotransferase activity; cytoplasm; iron ion binding; peptidyl-L-beta-methylthioaspartic acid biosynthetic process from peptidyl-aspartic acid; RNA modification

Protein: Ribosomal protein S12 methylthiotransferase RimO (rimO, b0835, UniProt P0AEI4)